SynGO synapse annotation of Wnt3a
Organism: Mus musculus
Type: Gene Ontology causal activity model
Rationale: Fig.3: "Tetanus-induced nuclear accumulation of β-catenin" - "we tested the hypothesis that activity-induced Wnt release activates intracellular signaling pathways" - "Quantification of nuclear β-catenin signals of randomly selected DG granule cells showed that tetanus significantly increased β-catenin signals in the nuclei at 15 and 30 min after stimulations (Fig. 3, a-d)." - "We also found that APV completely abolished tetanus-induced nuclear accumulations of β-catenin (Fig. 3, e-h), indicating an essential role of NMDA receptors in tetanus-induced activation of the canonical Wnt/β-catenin pathway. In support of the activation of Wnt/β-catenin signaling after tetanic stimulations, we observed, based on a DNA microarray analysis,3 that tetanus up-regulated mRNAs of several Wnt target genes (Fig. 3m); these Wnt target genes included Dll1 (41, 42), Wisp-2 (43), Cldn1 (44), Fas (45), and CDD44 (46)." - "we investigated whether blockade of released Wnts can abolish tetanus-induced nuclear accumulation of β-catenin. To this end, we treated hippocampal slices with purified Frizzled-8-Fc (5 μg/ml), which is a Wnt scavenger (47). The results showed that Frizzled-8-Fc treatment abolished tetanus-induced nuclear accumulation of β-catenin (Fig. 3, i-l). \". Experimental description: - "Hippocampal slices (400 μm) were prepared from 3-4-week mice..." - Species of recombinant Wnt3a used in Fig.5 is not stated in the paper.
Gene products: Wnt3a

Annotated activities:
1. activity of Wnt3a [PMID 16501258]
   part of: regulation of postsynapse to nucleus signaling pathway (occurs in glutamatergic synapse (part of hippocampal formation)) [PMID 16501258]